Pathway figure: Recent Advances Regarding the Molecular Mechanisms of Triterpenic Acids: A Review (Part I)
Paper: Recent Advances Regarding the Molecular Mechanisms of Triterpenic Acids: A Review (Part I). Marius Mioc, et al. Int J Mol Sci. 2022 Jul;23(14):7740. PMC9322890, F10
Text mining of the figure suggests these Homo sapiens genes: FOXA1, MTOR, EGF, BAX

Caption: Schematic representation of the reported anticancer mechanisms of OA; key signaling pathways targeted by OA in cancer: PI3K/Akt pathway up-regulation -> inhibition of cell migration; Notch signaling pathway inhibition -> inhibition of cell proliferation; NF-kB signaling pathway suppression -> anti-inflammatory effect; ERK/JNK/p38 pathway activation -> induction of apoptosis. Created with BioRender.com (accessed on 8 May 2022).
